DHB-NSPD (cpd23153) in ModelSEED biochemistry

formula C13H23N3O3, charge 2, mass 267.0; SMILES [NH3+]CCC[NH2+]CCCNC(=O)c1cccc(O)c1O; InChIKey OJLWBCJWELTRCV-UHFFFAOYSA-P

Synonyms: N1-(2, 3-dihydroxybenzoyl)norspermidine; NS-DHB; norspermidine-2,3-dihydroxybenzoate

MetaCyc CPD-11950

Formed in:
- Bis(3-aminopropyl)amine + 2,3-dihydroxybenzoate-VibB <=> H2O + DHB-NSPD + VibB (rxn21289)
- H+ + Bis(3-aminopropyl)amine + 2,3-dihydroxybenzoate-VibB <=> ACP + DHB-NSPD (rxn47422)
Consumed in:
- dihydroxyphenyl-5-methyloxazoline-VibF + DHB-NSPD <=> H+ + DHP-mOx-NS-DHB + VibF (rxn21291)